Induced, Angiotensin (Ang) II accumulation
Key event 1741, AOP-Wiki

Level of organisation: Tissue

Part of:
- ACE2 downregulation following SARS-CoV-2 infection triggers dysregulation of RAAS and can lead to heart failure. (AOP 427, as key event)